RHEA:77459: 3-formylthiophene + hydrogen cyanide = (2S)-2-hydroxy-2-(thiophen-3-yl)acetonitrile

Left side:
- 3-formylthiophene: CHEBI:87611; formula C5H4OS, charge 0; SMILES O=Cc1ccsc1
- hydrogen cyanide: CHEBI:18407; formula CHN, charge 0; SMILES C#N
Right side:
- (2S)-2-hydroxy-2-(thiophen-3-yl)acetonitrile: CHEBI:197333; formula C6H5NOS, charge 0; SMILES N#C[C@@H](O)c1ccsc1
Reaction SMILES (left to right): [H]C(=O)C1=CSC=C1.C#N>>N#C[C@@H](O)C1=CSC=C1
Status: approved, chemically balanced.
Gene Ontology function: GO:0052892 aromatic (S)-hydroxynitrile lyase activity
Comment: Published in: Förster S., Roos J., Effenberger F., Wajant H. and Sprauer A. The first recombinant hydroxynitrile lyase and its application in the synthesis of (S)-cyanohydrins. Angew. Chem. Int. Ed. Engl. 35:437-439 (1996) DOI=10.1002/anie.199604371 Schmidt, M., Herve, S., Klempier, N. and Griengl, H. Preparation of optically active cyanohydrins using the (S)-hydroxynitrile lyase from Hevea brasiliensis. Tetrahedron 52 (1996) 7833–7840 DOI=10.1016/0040-4020(96)00354-7
Specific form of: an aromatic (S)-hydroxynitrile = an aromatic aldehyde + hydrogen cyanide (RHEA:54660)

Enzymes curated in Swiss-Prot (2 proteins, 2 organisms):
- Hevea brasiliensis (Para rubber tree) (Siphonia brasiliensis): HNL, (S)-hydroxynitrile lyase (P52704; experimental)
- Manihot esculenta (Cassava) (Jatropha manihot): HNL, (S)-hydroxynitrile lyase (P52705; experimental)
